Pathway figure: Molecular Aspect of Good Eating Quality Formation in Japonica Rice
Paper: Molecular Aspect of Good Eating Quality Formation in Japonica Rice. Ming-Mao Sun, et al. PLoS One. 2011;6(4):e18385. PMC3071818, F1
Candidate Homo sapiens genes, from OCR of the figure and alias matching: PGM1, VCAN, UGP2, FBP1, WDTC1

Caption: FBP1, fructose-1,6-bisphophatase1; PGM, phosphoglucomutase; AGPase, ADP-glucose pryophosphorylase; PPi, pyrophosphate.
